Valsartan Action Pathway
Source: PathBank, through Pathway Commons. Organism: Homo sapiens.
Genes (6): ACE, AGTR1, GNAQ, GNB1, GNG2, REN
Small molecules (2): Angiotensin I; Ile(5)-angiotensin II
Pathway Commons derived these pairs by rule from the database's reactions. Any PMIDs belong to those reactions, and may not test the pair.

Relations between its molecules:
- REN catalyses a step that precedes the step catalysed by ACE.
- Angiotensin I is consumed under control of ACE.
- Angiotensin I is used to produce Ile(5)-angiotensin II.
- ACE controls production of Ile(5)-angiotensin II.
- REN controls production of Angiotensin I.
- Found in complexes with one another: AGTR1, GNAQ, GNB1, GNG2 [PMID 7972043, 9238069, 10518015, 14734786, 15004227, 15782186 and 4 more].
- AGTR1 interacts with GNAQ [PMID 17498700]; GNB1, GNG2.
- GNAQ interacts with GNB1 [PMID 26344197, 33961781, 35271311]; GNG2 [PMID 33961781].
- GNB1 interacts with GNG2 [PMID 7972043, 9238069, 9789084, 10339615, 10518015, 10744734 and 25 more].